Finerenone Action Pathway (SMP0126009, PW127583)

Organism: Homo sapiens
Category: Metabolite Pathway / Drug Action

Summary
Finerenone, under the brand name Kerendia, is indicated to lower the risk of eGFR decline, end stage kidney disease, cardiovascular death, heart attack, and hospitalization for heart failure in chronic kidney disease associated with type 2 diabetes. Finerenone is an oral drug that has been shown to help in reducing inflammation, fibrosis, and improving proteinuria, along with severe congestive heart failure and diabetic nephropathy. Finerenone is the only non steroidal MRA to be FDA approved, and it more selective and longer lasting compared to other MRAs, providing a dose dependent relationship over older MRAs. Finerenone is a non steroidal, or specific, mineralocorticoid receptor antagonist (MRA) that minimizes adverse effects such as hyperkalemia compared to non specific/steroidal MRAs. Binding of Finerenone to mineralocorticoid receptors (MRs) prevents the binding of coactivators of the MRs such as aldosterone, cortisol, and 11-deoxycorticosterone; preventing receptor activation. Aldosterone is a mineralocorticoid hormone responsible for contributing to the regulation of blood pressure, sodium reabsorption, and potassium excretion and therefore, plays a role in blood pressure via the RAAS pathway. In the principal cells of the collecting duct, sodium and water reabsorption occur, along with potassium excretion. The sodium channel (ENaC) transports Na+ from the tubule lumen into the principal cells, then the NA+/K+ ATPase pumps the Na+ into the interstitium where it reabsorbed into the blood. K+ ions are pumped into the principal cell from the interstitium via the Na+/K+ ATPase, then the K+ channel transports K+ from the cell into the lumen where it is excreted in urine. Water reabsorption is linked to Na+ reabsorption and occurs via the aquaporins. Activation of the RAAS system leads to increased production of aldosterone, which is produced by the adrenal cortex in the zone glomerulosa. Aldosterone acts on receptors in collecting and distal tubules of the nephron causing increased reabsorption of Na+ and increased secretion of K+. Aldosterone binds to mineralocorticoid receptors in the cytosol of the principal cells in the collecting duct. The mineralocorticoid receptors undergo dimerization and activation and move into the nucleus where they undergo transcription. Protein is then synthesized in the cytosol. This effect on gene transcription leads to an upregulation of sodium channels in the apical membrane and Na+/K+ ATPase in the basolateral membrane, aiding an increase in Na+ and water reabsorption and K+ excretion. This change in ion concentrations leads to an increased effective circulating volume. Aldosterone can also stimulate MRs in the heart. Once Finerenone binds to the MR, there is a protrusion of MR helix 12 which disables MR activation, therefore blocking the binding of aldosterone. By blocking the binding of aldosterone, the RAAS system. This prevents the aldosterone effects on gene transcription, therefore, there is a decrease in Na+ channels and Na+/K+ ATPase in the membrane. Sodium reabsorption decreases, the concentration of Na+ in the lumen becomes high and as a result, water reabsorption also decreases. The effects on Na+/K+ ATPase results in reduced K+ excretion. This effect of Finerenone is important for treating conditions like hypertension because the increased water excretion in urine leads to decreased blood plasma volume, lowering blood pressure. Finerenone has also been shown to be a therapeutic agent for patients with albuminuria, and to be responsible for decreased BNP levels. BNP is a hormone secreted by cardiomyocytes in heart ventricles in response to increased blood volume. Side effects of using oral Finerenone may include confusion, nausea and vomiting, nervousness, irregular heartbeat, stomach pain, and/or numbness/tingling in the hands, feet, and lips.

Proteins
Aquaporin-2 (AQP2, P41181); Aquaporin-3 (AQP3, Q92482); Potassium channel subfamily K member 1 (KCNK1, O00180); Sodium/potassium-transporting ATPase subunit gamma (FXYD2, P54710); Mineralocorticoid receptor (NR3C2, P08235); Sodium/potassium-transporting ATPase subunit alpha-4 (ATP1A4, Q13733); Sodium/potassium-transporting ATPase subunit alpha-3 (ATP1A3, P13637); Sodium/potassium-transporting ATPase subunit beta-1 (ATP1B1, P05026); Sodium/potassium-transporting ATPase subunit alpha-2 (ATP1A2, P50993); Sodium/potassium-transporting ATPase subunit alpha-1 (ATP1A1, P05023); Sodium/potassium-transporting ATPase subunit beta-2 (ATP1B2, P14415); Sodium/potassium-transporting ATPase subunit beta-3 (ATP1B3, P54709); ATPase, (Na+)/K+ transporting, beta 4 polypeptide

Genes in the diagram
SCNN1G, SCNN1A, SCNN1B, SCNN1D

Compounds and other labels in the diagram
Aldosterone; Cortisol; Potassium; Protein; Sodium; Water

References
PMID 29126136, PMID 30171161, PMID 33857953, PMID 32910349, PMID 8278374, PMID 8023962, PMID 9654208, PMID 7490094, PMID 7762608, PMID 9813171